A glycan

[Properties]
  Mass: 586.5
  Composition: (Gal)1 (GlcNAc)2

The glycan described above: (Gal)1 (GlcNAc)2
KEGG glycan G00399

[References]
  Murata T et al. Kinetic studies on endo-beta-galactosidase by a novel colorimetric assay and synthesis of N-acetyllactosamine-repeating oligosaccharide beta-glycosides using its transglycosylation activity. Eur J Biochem 270:3709-19 (2003) PMID:12950254
  Piller F et al. Biosynthesis of blood group I antigens. Identification of a UDP-GlcNAc:GlcNAc beta 1-3Gal(-R) beta 1-6(GlcNAc to Gal) N-acetylglucosaminyltransferase in hog gastric mucosa. J Biol Chem 259:13385-90 (1984) PMID:6490658
